Organism: Homo sapiens

Components:
1. UGT1A9 (UDP-glucuronosyltransferase 1A9, UniProt O60656-1)
2. UGT2B7 (UDP-glucuronosyltransferase 2B7, UniProt P16662)

EC: 2.4.1.17
Rhea reactions: RHEA:21032, RHEA:52880, RHEA:63720
Evidence: physical interaction evidence used in manual assertion (ECO:0000353); intact:EBI-48419469
References: PMID 27857056

Complex: UDP-glucuronosyltransferase 1A1 complex, UGT1A9-UTG2B7 variant
Complex Portal accession: CPX-8562

Membrane-bound UDP-glucuronosyltransferase present in the endoplasmic reticulum that catalyzes the transfer of glucuronic acid to hydroxyl, carboxyl, or amine group compounds. Required for the biotransformation of lipophilic xenobiotics, increasing the conjugated metabolite's water solubility and facilitating excretion into either the urine or bile.

Gene Ontology: catalytic complex (GO:1902494); endoplasmic reticulum membrane (GO:0005789); glucuronosyltransferase activity (GO:0015020)